# Cytochrome P450 20A1 (gene CYP20A1, UniProt Q6UW02, HMDBP08635, locus 2q33.2)

Organism: Homo sapiens
EC: 1.14.-.-
Location: Membrane; Single-pass membrane protein (Potential)
General function: Involved in monooxygenase activity
Domains: p450 (PF00067)

## Reactions
RH+reduced flavoprotein + Oxygen = ROH+oxidized flavoprotein + Water (experimental data)

## Associated metabolites
Heme; Oxygen; Water

## Gene Ontology
Cellular component: integral to membrane
Function: cation binding; heme binding; monooxygenase activity; iron ion binding; electron carrier activity; oxidoreductase activity; transition metal ion binding; catalytic activity; binding; metal ion binding; ion binding
Molecular function: electron carrier activity; iron ion binding; monooxygenase activity; heme binding; oxidoreductase activity, acting on paired donors, with incorporation or reduction of molecular oxygen
Process: oxidation reduction; metabolic process

## References
PMID 15815621, PMID 15489334, PMID 12975309